# ATPase RavA (ravA, b3746, UniProt P31473)

Organism: Escherichia coli K-12 MG1655
EC: 3.6.1.-
General function: metabolic process
Specific function: Functions as an ATPase. May play a role in metal insertion (metal-chelatase) or as a chaperone.

## Gene Ontology
Function: ATP binding; ATPase activity; cytoplasm; cytosol; hydrolase activity, acting on acid anhydrides, catalyzing transmembrane movement of substances; identical protein binding; metabolic process